Serine palmitoyltransferase 2 (gene SPTLC2, UniProt O15270, HMDBP00888, locus 14q24.3); also called LCB 2, LCB2a, Long chain base biosynthesis protein 2, Long chain base biosynthesis protein 2a, SPT 2, Serine-palmitoyl-CoA transferase 2

Organism: Homo sapiens
Type: enzyme
EC: 2.3.1.50
Location: Endoplasmic reticulum membrane; Single-pass membrane protein
General function: Involved in transferase activity
Specific function: Serine palmitoyltransferase (SPT). The heterodimer formed with LCB1/SPTLC1 constitutes the catalytic core. The composition of the serine palmitoyltransferase (SPT) complex determines the substrate preference. The SPTLC1-SPTLC2-SPTSSA complex shows a strong preference for C16-CoA substrate, while the SPTLC1-SPTLC2-SPTSSB complex displays a preference for C18-CoA substrate.
Domains: Aminotran_1_2 (PF00155)

Reactions:
reaction R01281 (experimental data)

Pathways:
Fabry disease (SMP00525); Gaucher Disease (SMP00349); Globoid Cell Leukodystrophy (SMP00348); Krabbe disease (SMP00526); Metachromatic Leukodystrophy (MLD) (SMP00347); sphingolipid metabolism; Starch and sucrose metabolism (map00500)

Associated metabolites:
Pyridoxal 5'-phosphate; L-Serine (PMID 17559874); Palmityl-CoA; Coenzyme A; 3-Dehydrosphinganine; Carbon dioxide

Gene Ontology:
Biological process: small molecule metabolic process; phospholipid metabolic process; sphingosine biosynthetic process; sphingolipid biosynthetic process; sphinganine biosynthetic process; sphingomyelin biosynthetic process
Cellular component: integral to membrane; mitochondrion; serine C-palmitoyltransferase complex
Function: transferase activity, transferring nitrogenous groups; cofactor binding; pyridoxal phosphate binding; transferase activity; catalytic activity; binding
Molecular function: serine C-palmitoyltransferase activity; pyridoxal phosphate binding
Process: biosynthetic process; metabolic process

References:
PMID 15489334, PMID 17081983, PMID 12508121, PMID 9628581, PMID 9363775, PMID 17023427, PMID 19416851, PMID 8921873, PMID 7506601